Pathway: biotin biosynthesis
Organism: Synechococcus sp. (strain WH7803)

Class: Cofactor biosynthesis

Sub-pathway: biotin from 7,8-diaminononanoate
Step 2 of 2: Biotin synthase, gene bioB (SynWH7803_1530), UniProt A5GLZ1, EC 2.8.1.6
  (4R,5S)-dethiobiotin + (sulfur carrier)-SH + 2 reduced [2Fe-2S]-[ferredoxin] + 2 S-adenosyl-L-methionine = (sulfur carrier)-H + biotin + 2 5'-deoxyadenosine + 2 L-methionine + 2 oxidized [2Fe-2S]-[ferredoxin] [RHEA:22060]
  Cofactors: [4Fe-4S] cluster, [2Fe-2S] cluster
  Evidence for the pathway: by sequence model
